Glycosaminoglycan degradation
Organism: Homo sapiens
Source: KEGG-PC, pathway

Members (14):
1. ARSB, GALNS, GLB1, GNS, GUSB, HEXA, HGSNAT, HPSE, HYAL1, IDS, IDUA, NAGLU, Q2M1H9, SGSH